Reaction: Trans Hex 2 enoyl acp (MNXM1091734) + H2O (WATER) = R 3 Hydroxyhexanoyl acp (MNXM1091789)
Not balanced or not checked.
Compounds:
- Trans Hex 2 enoyl acp (MNXM1091734; biggM:2theACP)
- H2O (WATER; mnx:WATER), H2O, charge 0, SMILES [H]O[H]
- R 3 Hydroxyhexanoyl acp (MNXM1091789; biggM:3hhACP)

The same reaction in each source database:
- BiGG: H2O H2O + Trans Hex 2 enoyl acp C6H9OX = R  3 Hydroxyhexanoyl acp C6H11O2X

Names: (3R)-3-Hydroxybutanoyl-[acyl-carrier-protein] hydro-lyase

Source identifiers: BiGG HHYHL2m
MetaNetX MNXR158176
